Membrane Lipid Metabolism in Plasmodium vivax Sal-1
Subsystem of iAM_Pv461, a genome-scale metabolic model of Plasmodium vivax Sal-1. It holds 2 reactions and 3 genes.
The model file names no subsystems; reactions are grouped by the subsystem or pathway that their identifiers have in BiGG, VMH, KEGG or MetaCyc, so a group may be only a fragment of its pathway.

reaction | equation | compartment | EC | gene rule | PMID
ACACT1r: Acetyl-CoA C-acetyltransferase | 2 Acetyl-CoA ⇌ Acetoacetyl-CoA + CoA | cytosol | 2.3.1.9 | PVX_117935 | -
ACCOAC: Acetyl-CoA carboxylase | Acetyl-CoA + ATP + Bicarbonate → ADP + H+ + Malonyl CoA + Phosphate | cytosol | 6.4.1.2 | (PVX_111375 or PVX_116985) and PVX_111375 | -

Genes: PVX_117935, PVX_111375, PVX_116985